Left side:
- 15-methylhexadecasphinganine [15-methylhexadecasphinganine(1+)]: CHEBI:70829; formula C17H38NO2, charge 1; SMILES CC(C)CCCCCCCCCCC[C@@H](O)[C@@H]([NH3+])CO
- NADP(+) [NADP(3−)]: CHEBI:58349; formula C21H25N7O17P3, charge -3; SMILES NC(=O)c1ccc[n+]([C@@H]2O[C@H](COP(=O)([O-])OP(=O)([O-])OC[C@H]3O[C@@H](n4cnc5c(N)ncnc54)[C@H](OP(=O)([O-])[O-])[C@@H]3O)[C@@H](O)[C@H]2O)c1
Right side:
- 3-dehydro-15-methylhexadecasphinganine [3-dehydro-15-methylhexadecasphinganine(1+)]: CHEBI:70828; formula C17H36NO2, charge 1; SMILES CC(C)CCCCCCCCCCCC(=O)[C@@H]([NH3+])CO
- NADPH [NADPH(4−)]: CHEBI:57783; formula C21H26N7O17P3, charge -4; SMILES NC(=O)C1=CN([C@@H]2O[C@H](COP(=O)([O-])OP(=O)([O-])OC[C@H]3O[C@@H](n4cnc5c(N)ncnc54)[C@H](OP(=O)([O-])[O-])[C@@H]3O)[C@@H](O)[C@H]2O)C=CC1
- H(+) [hydron]: CHEBI:15378; formula H, charge 1; SMILES [H+]
Reaction SMILES (left to right): CC(C)CCCCCCCCCCC[C@@H](O)[C@@H]([NH3+])CO.NC(=O)C1=CC=C[N+]([C@@H]2O[C@H](COP(=O)([O-])OP(=O)([O-])OC[C@H]3O[C@@H](N4C=NC5=C4N=CN=C5N)[C@H](OP(=O)([O-])[O-])[C@@H]3O)[C@@H](O)[C@H]2O)=C1>>CC(C)CCCCCCCCCCCC(=O)[C@@H]([NH3+])CO.NC(=O)C1=CN([C@@H]2O[C@H](COP(=O)([O-])OP(=O)([O-])OC[C@H]3O[C@@H](N4C=NC5=C4N=CN=C5N)[C@H](OP(=O)([O-])[O-])[C@@H]3O)[C@@H](O)[C@H]2O)C=CC1.[H+]
Status: approved, chemically balanced.

These participants make up RHEA:34599: 15-methylhexadecasphinganine + NADP(+) = 3-dehydro-15-methylhexadecasphinganine + NADPH + H(+)
